INO 1001
Bos taurus, Comparative Toxicogenomics Database, MeSH C491685

Interactions in context:
- INO 1001 inhibits the reaction [Glucose results in decreased activity of and results in increased ADP-ribosylation of GAPDH protein] (PMID 14523042)

Effects on cell and tissue processes:
- INO 1001 inhibits the reaction [Glucose results in increased protein kinase C activity], in Aorta, Endothelial Cells, Intracellular Space, Membranes (PMID 14523042)
